Organism: Bacillus cereus (strain Q1)

Sub-pathway: UMP from uracil
Step 1 of 1: Uracil phosphoribosyltransferase, gene upp (BCQ_5155), UniProt B9IRU7, EC 2.4.2.9
  UMP + diphosphate = 5-phospho-alpha-D-ribose 1-diphosphate + uracil [RHEA:13017]
  Cofactors: Mg(2+)
  Regulation: Allosterically activated by GTP.
  Function: Catalyzes the conversion of uracil and 5-phospho-alpha-D-ribose 1-diphosphate (PRPP) to UMP and diphosphate.
  Evidence for the pathway: by sequence model

Sub-pathway: UMP from uridine
Step 1 of 1: Uridine kinase, gene udk (BCQ_4164), UniProt B9IYE5, EC 2.7.1.48
  uridine + ATP = UMP + ADP + H(+) [RHEA:16825]
  cytidine + ATP = CMP + ADP + H(+) [RHEA:24674]
  Location: Cytoplasm
  Evidence for the pathway: by sequence model

Pathway: UMP biosynthesis via salvage pathway (pyrimidine metabolism) in Bacillus cereus (strain Q1).
